Relations of Homo sapiens LINC02447 in Comparative Toxicogenomics Database, through Pathway Commons

LINC02447 is affected by benzo[a]pyrene [PMID 27901495].